Reaction: H(+) + 6-deoxyerythronolide B + O2 + NADPH = NADP(+) + erythronolide B + H2O
Mass and charge balanced.

The same reaction in each source database:
- ModelSEED: NADPH + O2 + H+ + 6-Deoxyerythronolide B = H2O + NADP + Erythronolide B

Names: 6-deoxyerythronolide B monooxygenase; 6-deoxyerythronolide-B,NADPH:oxygen oxidoreductase; RXN-12918.c
EC numbers: 1.14.13.-; 1.14.13.188 (Transferred entry: 1.14.15.35)
Source identifiers: ModelSEED rxn23248
MetaNetX MNXR176529
